MNXR132601: reaction in the MetaNetX namespace

Reaction: Enzyme-ligand complex (MNXM162296) = Ferredoxin-NADP(H) reductase (MNXM162836) + 3'-NADP (MNXM163171)
Not balanced or not checked.
Compounds:
- Enzyme-ligand complex (MNXM162296; sabiorkM:29030)
- Ferredoxin-NADP(H) reductase (MNXM162836; sabiorkM:29151)
- 3'-NADP (MNXM163171; sabiorkM:20795)

The same reaction in each source database:
- SABIO-RK 14073: 3'-NADP+ + Ferredoxin-NADP(H) reductase = Enzyme-ligand complex
